OR2T1: pathway-derived functional interactions
Reactome functional interaction network. Organism: Homo sapiens.

- OR2T1 is functionally linked, without direction, to [same complex, shared input] GNAL, GNB1, GNG13.